Gab2 interactions with binding partners
Gab Adapter Proteins as Therapeutic Targets for Hematologic Disease. Sheetal Verma, et al. Adv Hematol. 2012;2012:380635. PMC3246295, F2

Gab2 interactions with binding partners. Diagram shows generic Gab adapter docked at the plasma membrane by the PH domain. Interactions with p85 and SHP-2 are involved in Akt and Erk activation respectively. Binding of receptor tyrosine kinases to their receptive ligands triggers the kinase activity of the cytoplasmic domain of the receptor. The receptor becomes phosphorylated on tyrosine residues. Docking proteins such as Grb2 contain SH2 domains that bind to the phosphotyrosine residues of the activated receptor. Grb2-Gab interacts through the SH3 domains and activates downstream signaling pathways, PI-3K/Akt and SHP2/Erk. Grb-2 can bind to SOS via N-terminal SH3 domain while the C-terminal SH3 domains are used for its interaction with Gab proteins. SOS-1 has been known to associate with Grb2, leading to its autophosphorylation. This complex gets translocated to the activated receptor where it then associates with Ras. As Ras gets activated it induces the downstream ERK/MAPK pathway. Alternatively, stimuli from growth factors like EGF, VEGF, and so forth, causes binding of Gab2 to Grb2. This then leads to recruitment of SHP2, that binds to phosphorylated tyrosine residues on Gab, and in turn activates ERK/MAPK signaling. Negative feedback by serine phosphorylation of Gab at S160 by Akt and S623 by Erk (block arrows) plays an important role in control of function and signaling of Gabs.

Text mining of the figure suggests these Homo sapiens genes: TPO, RAF1, GRB2, PDK1
Text mining of the figure suggests these Mus musculus genes: Tpo, ras, Raf1, Grb2, Pdk1, Sos1
